Pathway figure: Summary diagram outlines the working mechanisms of oridonin in FaDu cells
Paper: Role of Chrysophanol in Epithelial-Mesenchymal Transition in Oral Cancer Cell Lines via a Wnt-3-Dependent Pathway. Ping-Chen Chung, et al. Evid Based Complement Alternat Med. 2020;2020:8373715. PMC7512067, F6
Possible Homo sapiens genes, matched automatically to the figure's text: WNT3, CTNNB1, CDH2, CDH1

Caption: A summary diagram outlines the working mechanisms of oridonin in FaDu cells. (a) Chrysophanol caused ROS accumulation. (b) Chrysophanol downregulated the expressions of Wnt-3 and nuclear translocations of NF-κB/p65 or β-catenin. On the other hand, chrysophanol also attenuated EMT formation and cell migration.
